HutC regulon
Idiomarina baltica OS145, RegPrecise 3

Biological process: Histidine utilization
Effector: cis-Urocanic acid
Regulator family: GntR/Others
Regulator locus tag: OS145_09063
Regulog: HutC - Alteromonadales
Regulator type: Transcription factor
Size: 4 genes in 2 operons
Method: comparative genomics reconstruction; positions are relative to the first gene's start codon

Regulated operons:
- hutC-hutU-hutH. Site: CAGGTTGTATAGACAAATGA at -70 (score 4.3). Genes: hutC (OS145_09063): Histidine utilization repressor, GntR family; hutU (OS145_09058): Urocanate hydratase (EC 4.2.1.49); hutH (OS145_09053): Histidine ammonia-lyase (EC 4.3.1.3).
- hutI. Site: TCATTTGTCTATACAACCTG at -77 (score 4.3). Genes: hutI (OS145_09068): Imidazolonepropionase (EC 3.5.2.7).
